Relations of Homo sapiens ME3 in HumanCyc, through Pathway Commons
Pathway Commons derived these pairs by rule from the database's reactions. Any PMIDs belong to those reactions, and may not test the pair.

ME3 catalyses a step that follows the step catalysed by CLYBL [PMID 24334609]; FH [PMID 409634, 1993674, 7818469, 8200987, 14596586, 16774737 and 9 more]; MDH1 [PMID 6625603]; MDH2 [PMID 1993674, 9933076, 15565635, 20167786].
ME3 catalyses a step that precedes the step catalysed by AGXT [PMID 6783036]; AGXT2 [PMID 7818469, 14596586, 20018850, 23284632, 25594249, 33572903 and 1 more]; GPT [PMID 1931970]; GPT2 [PMID 11863375]; LDHA [PMID 1993674, 9927705, 11276087, 15987839]; LDHAL6A; LDHAL6B [PMID 7818469, 14596586, 15870898, 19679512, 23284632, 25594249 and 2 more]; LDHB [PMID 11276087]; LDHC [PMID 11276087]; TYW1; VDAC1 [PMID 23233904]; VDAC2; VDAC3.
ME3 controls consumption of (S)-malate(2-) [PMID 1993674, 7818469, 14596586, 23284632, 25594249, 33572903 and 1 more].
ME3 controls production of pyruvate [PMID 1993674, 7818469, 14596586, 23284632, 25594249, 33572903 and 1 more].